quercetin 3-O-glucuronide
Mus musculus, Comparative Toxicogenomics Database, MeSH C443401

Quercetin 3-O-glucuronide results in decreased expression of mRNA:
- Cd36, Msr1 (PMID 18199750)

Quercetin 3-O-glucuronide results in decreased activity of protein:
- Tnfsf11 (PMID 19495926)

Interactions in context:
- quercetin 3-O-glucuronide inhibits the reaction [lipopolysaccharide, E coli O55-B5 results in increased expression of NOS2 protein] (PMID 27257013)
- quercetin 3-O-glucuronide inhibits the reaction [lipopolysaccharide, E coli O55-B5 results in increased expression of PTGS2 protein] (PMID 27257013)

Effects on cell and tissue processes:
- quercetin 3-O-glucuronide inhibits the reaction [lipopolysaccharide, E coli O55-B5 results in increased positive regulation of ERK1 and ERK2 cascade], in RAW 264.7 Cells (PMID 27257013)
- quercetin 3-O-glucuronide inhibits the reaction [lipopolysaccharide, E coli O55-B5 results in increased positive regulation of JNK cascade], in RAW 264.7 Cells (PMID 27257013)
- quercetin 3-O-glucuronide inhibits the reaction [lipopolysaccharide, E coli O55-B5 results in increased positive regulation of nitric oxide biosynthetic process], in RAW 264.7 Cells (PMID 27257013)
- quercetin 3-O-glucuronide inhibits the reaction [[lipopolysaccharide, E coli O55-B5 results in increased positive regulation of nitric oxide biosynthetic process] which results in increased secretion of Nitrogen Oxides], in RAW 264.7 Cells (PMID 27257013)
- quercetin 3-O-glucuronide inhibits the reaction [lipopolysaccharide, E coli O55-B5 results in increased positive regulation of prostaglandin secretion], in RAW 264.7 Cells (PMID 27257013)
- quercetin 3-O-glucuronide inhibits the reaction [[lipopolysaccharide, E coli O55-B5 results in increased positive regulation of prostaglandin secretion] which results in increased secretion of Dinoprostone], in RAW 264.7 Cells (PMID 27257013)
